Vitamin metabolism
Homo sapiens, MitoCarta3.0 (Rath et al. 2021, PMID:33174596)

Parent terms: is a Metabolism
Child terms with annotated genes: Choline and betaine metabolism (7); Vitamin C metabolism (2); Folate and 1-C metabolism (21); Vitamin D metabolism (4); Biotin utilizing proteins (5); Vitamin B1 metabolism (1); Vitamin B12 metabolism (4); Vitamin A metabolism (5); Vitamin B2 metabolism (3); Vitamin B6 metabolism (2)

Choline and betaine metabolism (7):
ALDH7A1, CHDH, DMGDH, ETFA, ETFB, ETFDH, SARDH

Vitamin C metabolism (2):
- TXN2 (thioredoxin 2)
- GLRX2 (glutaredoxin 2)

Folate and 1-C metabolism (21):
- ALDH1L1 (aldehyde dehydrogenase 1 family member L1)
- ALDH1L2 (aldehyde dehydrogenase 1 family member L2)
- ALDH7A1 (aldehyde dehydrogenase 7 family member A1)
- AMT (aminomethyltransferase)
- CHDH (choline dehydrogenase)
- DMGDH (dimethylglycine dehydrogenase)
- FPGS (folylpolyglutamate synthase)
- GTPBP3 (GTP binding protein 3, mitochondrial)
- MTFMT (mitochondrial methionyl-tRNA formyltransferase)
- MTHFD1L (methylenetetrahydrofolate dehydrogenase (NADP+ dependent) 1 like)
- MTHFD2 (methylenetetrahydrofolate dehydrogenase (NADP+ dependent) 2, methenyltetrahydrofolate cyclohydrolase)
- MTHFD2L (methylenetetrahydrofolate dehydrogenase (NADP+ dependent) 2 like)
- MTHFS (methenyltetrahydrofolate synthetase)
- MTO1 (mitochondrial tRNA translation optimization 1)
- QDPR (quinoid dihydropteridine reductase)
- SARDH (sarcosine dehydrogenase)
- SFXN1 (sideroflexin 1)
- SFXN3 (sideroflexin 3)
- SHMT2 (serine hydroxymethyltransferase 2)
- SLC25A32 (solute carrier family 25 member 32)
- SLC25A38 (solute carrier family 25 member 38)

Vitamin D metabolism (4):
- FDX1 (ferredoxin 1)
- CYP24A1 (cytochrome P450 family 24 subfamily A member 1)
- FDXR (ferredoxin reductase)
- CYP27B1 (cytochrome P450 family 27 subfamily B member 1)

Biotin utilizing proteins (5):
- ACACA (acetyl-CoA carboxylase alpha)
- ACACB (acetyl-CoA carboxylase beta)
- MCCC1 (methylcrotonyl-CoA carboxylase subunit 1)
- PC (pyruvate carboxylase)
- PCCA (propionyl-CoA carboxylase subunit alpha)

Vitamin B1 metabolism (1):
- SLC25A19 (solute carrier family 25 member 19)

Vitamin B12 metabolism (4):
- MMADHC (metabolism of cobalamin associated D)
- MMAB (metabolism of cobalamin associated B)
- MMAA (metabolism of cobalamin associated A)
- MMUT (methylmalonyl-CoA mutase)

Vitamin A metabolism (5):
AKR1B10, BCO2, DHRS4, RDH13, RDH14

Vitamin B2 metabolism (3):
FLAD1, SLC25A32, RFK

Vitamin B6 metabolism (2):
- PLPBP (pyridoxal phosphate binding protein)
- PNPO (pyridoxamine 5'-phosphate oxidase)
